RHEA:22964: ornithine decarboxylase

Enzyme classification: EC 4.1.1.17, ornithine decarboxylase
Equation: L-ornithine + H(+) = putrescine + CO2
Left side:
- L-ornithine [L-ornithinium(1+)]: CHEBI:46911; formula C5H13N2O2, charge 1; SMILES [NH3+]CCC[C@H]([NH3+])C(=O)[O-]
- H(+) [hydron]: CHEBI:15378; formula H, charge 1; SMILES [H+]
Right side:
- putrescine [1,4-butanediammonium]: CHEBI:326268; formula C4H14N2, charge 2; SMILES [NH3+]CCCC[NH3+]
- CO2 [carbon dioxide]: CHEBI:16526; formula CO2, charge 0; SMILES O=C=O
Reaction SMILES (left to right): [NH3+]CCC[C@H]([NH3+])C(=O)[O-].[H+]>>[NH3+]CCCC[NH3+].O=C=O
Status: approved, chemically balanced.
Gene Ontology function: GO:0004586 ornithine decarboxylase activity
Cross-references: EcoCyc ORNDECARBOX-RXN; MetaCyc ORNDECARBOX-RXN; Reactome R-HSA-70692.4; KEGG R00670

Enzymes curated in Swiss-Prot (33 proteins, 30 organisms):
- Caenorhabditis elegans: odc-1, Ornithine decarboxylase (P41931; experimental; PMID:7498733, PMID:19762559)
- Erythroxylum novogranatense (Peruvian coca) (Erythroxylum coca var. novogranatense): ODC, Ornithine decarboxylase (A0A9E8M4N8; physiological direction left-to-right; experimental; PMID:36376019)
- Escherichia coli (strain K12): speC, Constitutive ornithine decarboxylase (P21169); speF, Inducible ornithine decarboxylase (P24169; experimental; PMID:1939141)
- Homo sapiens (Human): ODC1, Ornithine decarboxylase (P11926; experimental; PMID:17407445)
- Leishmania donovani: Ornithine decarboxylase (P27116; experimental; PMID:7947774)
- Nicotiana glutinosa (Tobacco): ODC, Ornithine decarboxylase, chloroplastic (Q9FPK5; experimental; PMID:11736657)
- Saccharomyces cerevisiae (strain ATCC 204508 / S288c) (Baker's yeast): SPE1, Ornithine decarboxylase (P08432; experimental; PMID:6795198)
- Trypanosoma brucei brucei: Ornithine decarboxylase (P07805; experimental; PMID:10985770)
- Bos taurus (Bovine): ODC1, Ornithine decarboxylase (P27117; by similarity)
- Candida albicans (strain SC5314 / ATCC MYA-2876) (Yeast): SPE1, Ornithine decarboxylase (P78599; by similarity)
- Capsicum annuum (Capsicum pepper): ODC, Ornithine decarboxylase (Q8S3N2; by similarity)
- Cricetulus griseus (Chinese hamster) (Cricetulus barabensis griseus): ODC1, Ornithine decarboxylase (P14019; by similarity)
- Datura stramonium (Jimsonweed) (Common thornapple): Ornithine decarboxylase (P50134; by similarity)
- Dictyostelium discoideum (Social amoeba): odc, Probable ornithine decarboxylase (Q54UF3; by similarity)
- Drosophila melanogaster (Fruit fly): Odc1, Ornithine decarboxylase 1 (P40807; by similarity); Odc2, Ornithine decarboxylase 2 (P40808; by similarity)
- Gallus gallus (Chicken): ODC1, Ornithine decarboxylase (P27118; by similarity)
- Haemophilus influenzae (strain ATCC 51907 / DSM 11121 / KW20 / Rd): speF, Ornithine decarboxylase (P44317)
- Lactobacillus sp. (strain 30a): odcI, Inducible ornithine decarboxylase (P43099)
- Mus musculus (Mouse): Odc1, Ornithine decarboxylase (P00860; by similarity)
- Mus pahari (Indochinese shrew-like mouse) (Coelomys pahari): Odc1, Ornithine decarboxylase (P27119; by similarity)
- Neurospora crassa (strain ATCC 24698 / 74-OR23-1A / CBS 708.71 / DSM 1257 / FGSC 987): spe-1, Ornithine decarboxylase (P27121; by similarity)
- Nicotiana glauca (Glaucous tobacco) (Tree tobacco): ODC, Ornithine decarboxylase, chloroplastic (E0WN94; by similarity)
- Nicotiana tabacum (Common tobacco): ODC1A, Ornithine decarboxylase 1A, chloroplastic (A0A1S4AUX8; by similarity); ODC1B, Ornithine decarboxylase 1B, chloroplastic (P93351; by similarity)
- Panagrellus redivivus (Microworm): ODC, Ornithine decarboxylase (P49725; by similarity)
- Paracoccidioides brasiliensis: ODC, Ornithine decarboxylase (Q92445; by similarity)
- Rattus norvegicus (Rat): Odc1, Ornithine decarboxylase (P09057; by similarity)
- Schizosaccharomyces pombe (strain 972 / ATCC 24843) (Fission yeast): spe1, Ornithine decarboxylase (Q9UQW9; by similarity)
- Selenomonas ruminantium: ldc, Lysine/ornithine decarboxylase (O50657)
- Solanum lycopersicum (Tomato) (Lycopersicon esculentum): ODC, Ornithine decarboxylase (O22616; by similarity)
- Xenopus laevis (African clawed frog): odc1-a, Ornithine decarboxylase 1 (P27120; by similarity)

Literature: PMID:10623504, PMID:6795198, PMID:16747854, PMID:17407445, PMID:10985770, PMID:5073764
